IMP biosynthesis via de novo pathway in Synechococcus elongatus (strain ATCC 33912 / PCC 7942 / FACHB-805) (Anacystis nidulans R2)

Class: Purine metabolism

Sub-pathway: 5-formamido-1-(5-phospho-D-ribosyl)imidazole-4-carboxamide from 5-amino-1-(5-phospho-D-ribosyl)imidazole-4-carboxamide (10-formyl THF route)
Step 1 of 1: Bifunctional purine biosynthesis protein PurH, gene purH (Synpcc7942_0396), UniProt Q31R91, EC 2.1.2.3, 3.5.4.10
  (6R)-10-formyltetrahydrofolate + 5-amino-1-(5-phospho-beta-D-ribosyl)imidazole-4-carboxamide = 5-formamido-1-(5-phospho-D-ribosyl)imidazole-4-carboxamide + (6S)-5,6,7,8-tetrahydrofolate [RHEA:22192]
  IMP + H2O = 5-formamido-1-(5-phospho-D-ribosyl)imidazole-4-carboxamide [RHEA:18445]
  Evidence for the pathway: by sequence model

Sub-pathway: IMP from 5-formamido-1-(5-phospho-D-ribosyl)imidazole-4-carboxamide
Step 1 of 1: Bifunctional purine biosynthesis protein PurH, gene purH (Synpcc7942_0396), UniProt Q31R91, EC 2.1.2.3, 3.5.4.10
  (6R)-10-formyltetrahydrofolate + 5-amino-1-(5-phospho-beta-D-ribosyl)imidazole-4-carboxamide = 5-formamido-1-(5-phospho-D-ribosyl)imidazole-4-carboxamide + (6S)-5,6,7,8-tetrahydrofolate [RHEA:22192]
  IMP + H2O = 5-formamido-1-(5-phospho-D-ribosyl)imidazole-4-carboxamide [RHEA:18445]
  Evidence for the pathway: by sequence model

Sub-pathway: N(1)-(5-phospho-D-ribosyl)glycinamide from 5-phospho-alpha-D-ribose 1-diphosphate
Step 1 of 2: Amidophosphoribosyltransferase, gene purF (Synpcc7942_0004), UniProt Q55038, EC 2.4.2.14
  5-phospho-beta-D-ribosylamine + L-glutamate + diphosphate = 5-phospho-alpha-D-ribose 1-diphosphate + L-glutamine + H2O [RHEA:14905]
  Cofactors: Mg(2+), [4Fe-4S] cluster
  Evidence for the pathway: by sequence model

Sub-pathway: N(2)-formyl-N(1)-(5-phospho-D-ribosyl)glycinamide from N(1)-(5-phospho-D-ribosyl)glycinamide (formate route)
Step 1 of 1: Formate-dependent phosphoribosylglycinamide formyltransferase, gene purT (Synpcc7942_0588), UniProt Q31QP9, EC 6.3.1.21
  N(1)-(5-phospho-beta-D-ribosyl)glycinamide + formate + ATP => N(2)-formyl-N(1)-(5-phospho-beta-D-ribosyl)glycinamide + ADP + phosphate + H(+) [RHEA:24829]
  Function: Involved in the de novo purine biosynthesis. Catalyzes the transfer of formate to 5-phospho-ribosyl-glycinamide (GAR), producing 5-phospho-ribosyl-N-formylglycinamide (FGAR). Formate is provided by PurU via hydrolysis of 10-formyl-tetrahydrofolate.
  Evidence for the pathway: by sequence model

Sub-pathway: 5-amino-1-(5-phospho-D-ribosyl)imidazole from N(2)-formyl-N(1)-(5-phospho-D-ribosyl)glycinamide
Step 1 of 2: Phosphoribosylformylglycinamidine synthase subunit PurL, gene purL (Synpcc7942_0003), UniProt Q55041, EC 6.3.5.3
  N(2)-formyl-N(1)-(5-phospho-beta-D-ribosyl)glycinamide + L-glutamine + ATP + H2O = 2-formamido-N(1)-(5-O-phospho-beta-D-ribosyl)acetamidine + L-glutamate + ADP + phosphate + H(+) [RHEA:17129]
  Location: Cytoplasm
  Function: Part of the phosphoribosylformylglycinamidine synthase complex involved in the purines biosynthetic pathway. Catalyzes the ATP-dependent conversion of formylglycinamide ribonucleotide (FGAR) and glutamine to yield formylglycinamidine ribonucleotide (FGAM) and glutamate. The FGAM synthase complex is composed of three subunits. PurQ produces an ammonia molecule by converting glutamine to glutamate. PurL transfers the ammonia molecule to FGAR to form FGAM in an ATP-dependent manner. PurS interacts with PurQ and PurL and is thought to assist in the transfer of the ammonia molecule from PurQ to PurL.
  Evidence for the pathway: by sequence model
Step 1 of 2: Phosphoribosylformylglycinamidine synthase subunit PurQ, gene purQ (Synpcc7942_0819), UniProt Q31Q18, EC 6.3.5.3, 3.5.1.2
  N(2)-formyl-N(1)-(5-phospho-beta-D-ribosyl)glycinamide + L-glutamine + ATP + H2O = 2-formamido-N(1)-(5-O-phospho-beta-D-ribosyl)acetamidine + L-glutamate + ADP + phosphate + H(+) [RHEA:17129]
  L-glutamine + H2O = L-glutamate + NH4(+) [RHEA:15889]
  Location: Cytoplasm
  Function: Part of the phosphoribosylformylglycinamidine synthase complex involved in the purines biosynthetic pathway. Catalyzes the ATP-dependent conversion of formylglycinamide ribonucleotide (FGAR) and glutamine to yield formylglycinamidine ribonucleotide (FGAM) and glutamate. The FGAM synthase complex is composed of three subunits. PurQ produces an ammonia molecule by converting glutamine to glutamate. PurL transfers the ammonia molecule to FGAR to form FGAM in an ATP-dependent manner. PurS interacts with PurQ and PurL and is thought to assist in the transfer of the ammonia molecule from PurQ to PurL.
  Evidence for the pathway: by sequence model
Step 2 of 2: Phosphoribosylformylglycinamidine cyclo-ligase, gene purM (Synpcc7942_0851), UniProt Q31PY7, EC 6.3.3.1
  2-formamido-N(1)-(5-O-phospho-beta-D-ribosyl)acetamidine + ATP = 5-amino-1-(5-phospho-beta-D-ribosyl)imidazole + ADP + phosphate + H(+) [RHEA:23032]
  Location: Cytoplasm
  Evidence for the pathway: by sequence model

Sub-pathway: 5-amino-1-(5-phospho-D-ribosyl)imidazole-4-carboxylate from 5-amino-1-(5-phospho-D-ribosyl)imidazole (N5-CAIR route)
Step 1 of 2: N5-carboxyaminoimidazole ribonucleotide synthase, gene purK (Synpcc7942_1428), UniProt Q54975, EC 6.3.4.18
  5-amino-1-(5-phospho-beta-D-ribosyl)imidazole + hydrogencarbonate + ATP = 5-carboxyamino-1-(5-phospho-D-ribosyl)imidazole + ADP + phosphate + 2 H(+) [RHEA:19317]
  Evidence for the pathway: by sequence model
